Metabolic pathway of differential metabolites in X1FMJ after fermentation
Isolation and Identification of β-Glucosidases-Producing Non-Saccharomyces Yeast Strains and Its Influence on the Aroma of Fermented Mango Juice. Yuemei Miao, et al. Molecules. 2023 Aug;28(15). PMC10420690, F9

The metabolic pathway of differential metabolites in X1FMJ after fermentation. Green means the content of this metabolite downregulates and red means upregulates
